One subsystem of OptFlux repository model iAL1006, a genome-scale metabolic model of an organism that the file does not name: 9 reactions and 4 genes.

1. chorismate pyruvate-lyase (4-hydroxybenzoate-forming), EC 4.1.3.40
   chorismate_C10H10O6 => pyruvate_C3H4O3 + 4-hydroxybenzoate_C7H6O3  (cytosol)

2. polyisopentenylpyrolinate:4-hydroxybenzoate nonaprenyltransferase, EC 2.5.1.39
   4-hydroxybenzoate_C7H6O3 + all-trans-polyprenyl diphosphate_C10H20O7P2 => 4-hydroxy-3-polyprenylbenzoate + diphosphate_H4O7P2  (cytosol)
   Genes: Pc20g00240

3. uncharacterized enzyme
   O2_O2 + 4-hydroxy-3-polyprenylbenzoate => 3-polyprenyl-4,5-dihydroxybenzoate  (cytosol)

4. S-adenosyl-L-methionine:3-polyprenyl-4,5-dihydroxylate 5-O-methyltransferase, EC 2.1.1.114
   3-polyprenyl-4,5-dihydroxybenzoate + S-adenosyl-L-methionine_C15H22N6O5S => S-adenosyl-L-homocysteine_C14H20N6O5S + 3-polyprenyl-4-hydroxy-5-methoxybenzoate  (cytosol)

5. 3-polyprenyl-4-hydroxy-5-methoxybenzoate carboxy-lyase (2-polyprenyl-6-methoxyphenol-forming), EC 4.1.1.-
   3-polyprenyl-4-hydroxy-5-methoxybenzoate => 2-polyprenyl-6-methoxyphenol + CO2_CO2  (cytosol)

6. 2-octaprenyl-6-methoxyphenol hydroxylase, EC 1.14.13.-
   O2_O2 + 2-polyprenyl-6-methoxyphenol => H2O_H2O + 2-polyprenyl-6-methoxy-1,4-benzoquinone  (cytosol)
   Genes: Pc22g02890

7. ubiquinone biosynthesis methyltransferase, EC 2.1.1.201
   2-polyprenyl-6-methoxy-1,4-benzoquinone + S-adenosyl-L-methionine_C15H22N6O5S => 2-polyprenyl-3-methyl-6-methoxy-1,4-benzoquinone + S-adenosyl-L-homocysteine_C14H20N6O5S  (cytosol)
   Genes: Pc12g08680

8. 2-octaprenyl-3-methyl-6-methoxy-1,4-benzoquinol hydroxylase, EC 1.14.13.-
   O2_O2 + 2-polyprenyl-3-methyl-6-methoxy-1,4-benzoquinone + NADPH_C21H30N7O17P3 => H2O_H2O + NADP(+)_C21H28N7O17P3 + 2-polyprenyl-3-methyl-5-hydroxy-6-methoxy-1,4-benzoquinone  (cytosol)
   Genes: Pc20g05040

9. hexaprenyldihydroxybenzoate methyltransferase, EC 2.1.1.114
   2-polyprenyl-3-methyl-5-hydroxy-6-methoxy-1,4-benzoquinone + S-adenosyl-L-methionine_C15H22N6O5S => ubiquinone + S-adenosyl-L-homocysteine_C14H20N6O5S  (cytosol)

Genes: Pc22g02890, Pc12g08680, Pc20g05040, Pc20g00240

Subsystem: Ubiquinone and other terpenoid-quinone biosynthesis